CEP68: innate immunity interactions
Curated in InnateDB. Organism: Homo sapiens.

Complex of 10 interactors (physical association). anti tag coimmunoprecipitation, epithelial cell, embryonic kidney cell line, PMID 22792062